Candidate Homo sapiens genes, from OCR of the figure and alias matching: KEAP1, CAT, MMP2, TIMP2, TGFBI, NQO1

Caption: Regulatory effects of androgen on TGF-β1/Smad signaling pathway and Nrf2-ARE signaling pathway. (+): positive effect; (−): negative effect.
Paper: Amelioratory Effects of Testosterone Propionate on Age-related Renal Fibrosis via Suppression of TGF-β1/Smad Signaling and Activation of Nrf2-ARE Signaling. Guoliang Zhang, et al. Sci Rep. 2018;8:10726. PMC6048025, F8
Pathway figure: Regulatory effects of androgen on TGFB1/Smad signaling pathway and Nrf2-ARE signaling pathway
